3-oxo-(13Z)-docosenoyl-CoA + NADPH + H(+) = (3R)-hydroxy-(13Z)-docosenoyl-CoA + NADP(+)
Rhea reaction RHEA:39255

Left side:
- 3-oxo-(13Z)-docosenoyl-CoA [(13Z)-3-oxodocosenoyl-CoA(4−)]: CHEBI:74070; formula C43H70N7O18P3S, charge -4; SMILES CCCCCCCC/C=C\CCCCCCCCCC(=O)CC(=O)SCCNC(=O)CCNC(=O)[C@H](O)C(C)(C)COP(=O)([O-])OP(=O)([O-])OC[C@H]1O[C@@H](n2cnc3c(N)ncnc32)[C@H](O)[C@@H]1OP(=O)([O-])[O-]
- NADPH [NADPH(4−)]: CHEBI:57783; formula C21H26N7O17P3, charge -4; SMILES NC(=O)C1=CN([C@@H]2O[C@H](COP(=O)([O-])OP(=O)([O-])OC[C@H]3O[C@@H](n4cnc5c(N)ncnc54)[C@H](OP(=O)([O-])[O-])[C@@H]3O)[C@@H](O)[C@H]2O)C=CC1
- H(+) [hydron]: CHEBI:15378; formula H, charge 1; SMILES [H+]
Right side:
- (3R)-hydroxy-(13Z)-docosenoyl-CoA [(3R,13Z)-3-hydroxydocosenoyl-CoA(4−)]: CHEBI:76389; formula C43H72N7O18P3S, charge -4; SMILES CCCCCCCC/C=C\CCCCCCCCC[C@@H](O)CC(=O)SCCNC(=O)CCNC(=O)[C@H](O)C(C)(C)COP(=O)([O-])OP(=O)([O-])OC[C@H]1O[C@@H](n2cnc3c(N)ncnc32)[C@H](O)[C@@H]1OP(=O)([O-])[O-]
- NADP(+) [NADP(3−)]: CHEBI:58349; formula C21H25N7O17P3, charge -3; SMILES NC(=O)c1ccc[n+]([C@@H]2O[C@H](COP(=O)([O-])OP(=O)([O-])OC[C@H]3O[C@@H](n4cnc5c(N)ncnc54)[C@H](OP(=O)([O-])[O-])[C@@H]3O)[C@@H](O)[C@H]2O)c1
Reaction SMILES (left to right): CCCCCCCC/C=C\CCCCCCCCCC(=O)CC(=O)SCCNC(=O)CCNC(=O)[C@H](O)C(C)(C)COP(=O)([O-])OP(=O)([O-])OC[C@H]1O[C@@H](N2C=NC3=C2N=CN=C3N)[C@H](O)[C@@H]1OP(=O)([O-])[O-].NC(=O)C1=CN([C@@H]2O[C@H](COP(=O)([O-])OP(=O)([O-])OC[C@H]3O[C@@H](N4C=NC5=C4N=CN=C5N)[C@H](OP(=O)([O-])[O-])[C@@H]3O)[C@@H](O)[C@H]2O)C=CC1.[H+]>>CCCCCCCC/C=C\CCCCCCCCC[C@@H](O)CC(=O)SCCNC(=O)CCNC(=O)[C@H](O)C(C)(C)COP(=O)([O-])OP(=O)([O-])OC[C@H]1O[C@@H](N2C=NC3=C2N=CN=C3N)[C@H](O)[C@@H]1OP(=O)([O-])[O-].NC(=O)C1=CC=C[N+]([C@@H]2O[C@H](COP(=O)([O-])OP(=O)([O-])OC[C@H]3O[C@@H](N4C=NC5=C4N=CN=C5N)[C@H](OP(=O)([O-])[O-])[C@@H]3O)[C@@H](O)[C@H]2O)=C1
Status: approved, chemically balanced.
Gene Ontology function: GO:0018454 acetoacetyl-CoA reductase activity
Specific form of: a long-chain (3R)-hydroxyacyl-CoA + NADP(+) = a long-chain 3-oxo-fatty acyl-CoA + NADPH + H(+) (RHEA:87639)

Literature: PMID:12482854
